Ovarian tumour growth is characterized by mevalonate pathway gene signature in an orthotopic, syngeneic model of epithelial ovarian cancer
Ovarian tumour growth is characterized by mevalonate pathway gene signature in an orthotopic, syngeneic model of epithelial ovarian cancer. James B. Greenaway, et al. Oncotarget. 2016 Jul 26;7(30):47343-47365. PMC5216946, Figure 13

Following interaction with the ovarian tumor environment, circulating tumor cells acquire a p53 Mutation. Mutant p53 binds and activates transcription factors such as NF-Y and SREBP2 which bind to the sterol regulatory element (SRE) in the HMGCR promoter. Along with specificity protein 1 (SP1), NF-Y and SREBP2 increase transcription of HMGCR, which upregulates the Mevalonate pathway. Increased Mevalonate stimulates the formation of isopentenyl pyrophosphate (IPP). IPP can then lead to the formation of geranyl pyrophosphate (GPP) and farnesyl pyrophosphate (FPP). FPP can lead to synthesis of cholesterol through squalene and can also lead to prenylation of RAS. Our data suggest that cholesterol is not involved in the reprogramming of metastatic ascites cells. Geranylgeranyl pyrophosphate (GGPP) is responsible for prenylation of the Rho family of small GTP-binding proteins and subsequent activation of Hippo pathway proteins YAP and TAZ. Statin treatment blocks the enzyme HMG-CoA reductase (HMGCR) and its ability to produce mevalonate, effectively inhibit downstream process of this pathway.

Possible Homo sapiens genes, matched automatically to the figure's text: HMGCR, SP1, KLHL27, RHO
